Curated chemical-gene interactions, Comparative Toxicogenomics Database
Organism: Homo sapiens

The compound results in increased expression of mRNA:
- CDKN1A (PMID 8943236)

The compound results in increased expression of protein:
- CDKN1A (PMID 8943236)

Interactions in context:
- Acetylcysteine inhibits the reaction [the compound results in increased expression of CDKN1A mRNA] (PMID 8943236)

Compound: ethylenimine quinone (MeSH C009970)
